An example pathway of compartmentalized human metabolic network: Valine, leucine and isoleucine degradation pathway
Compartmentalization of the Edinburgh Human Metabolic Network. Tong Hao, et al. BMC Bioinformatics. 2010;11:393-393. PMC2918583, Figure 5

An example pathway of compartmentalized human metabolic network: Valine, leucine and isoleucine degradation pathway. The reactions in black and not highlighted are in mitochondria. Those highlighted in light blue are in both cytosol and mitochondria. The reactions with uncertain location (existing exclusively in "uncertain" or in "uncertain" besides mitochondria or cytosol) are highlighted in grey boxes. The reactions revised in the steps of revision of type c reaction, gap filling, IRLR revision and literature-based revision are in purple, dark blue, green and red, respectively.

Automatic matches of the figure's words to Homo sapiens gene names (unchecked): RASA1
